PD173074 inhibits the signal pathway downstream of FGFR1 in ESCC
FGFR1 signaling potentiates tumor growth and predicts poor prognosis in esophageal squamous cell carcinoma patients. Baoqing Chen, et al. Cancer Biol Ther. 2018;19(1):76-86. PMC5790345, Figure 5

PD173074 inhibits the signal pathway downstream of FGFR1 in ESCC. Ligand (eg. FGF) binds to FGFR1 and trigger the phosphorylation of FGFR1 tyrosine kinase domains leading the activation of three main downstream pathways: 1) RAS-RAF-MAPK-ERK; 2) PI3K-AKT-mTOR-p70-S6; 3) JAK-STAT-p21; FGFR1 selective inhibitor PD173034 inhibits the phosphorylation of its tyrosine kinase domains thus inhibiting downstream signaling pathway.

Automatic matches of the figure's words to Homo sapiens gene names (unchecked): FGFR1, STAT1, MTOR
